SOX17/POU5F1
Type: complex
Organism: Homo sapiens
Identifier: SIGNOR-C451
Members: POU5F1, SOX17

Curated causal relations that act on it:
POU5F1 (POU domain, class 5, transcription factor 1) is a component of SOX17/POU5F1 (complex).
  Evidence (PMID 23474895): Oct4 switches partnering from Sox2 to Sox17 to reinterpret the enhancer code and specify endoderm We show that Sox17 partners with Oct4 and binds to a unique 'compressed' Sox/Oct motif that earmarks endodermal genes. This is in contrast to the pluripotent state where Oct4 selectively partners with Sox2 at 'canonical' binding sites.

SOX17 (Transcription factor SOX-17) is a component of SOX17/POU5F1 (complex).
  Evidence (PMID 23474895): Oct4 switches partnering from Sox2 to Sox17 to reinterpret the enhancer code and specify endoderm We show that Sox17 partners with Oct4 and binds to a unique 'compressed' Sox/Oct motif that earmarks endodermal genes. This is in contrast to the pluripotent state where Oct4 selectively partners with Sox2 at 'canonical' binding sites.